A model of a conserved MST1/2-YAP axis in regulating lung development A model of MST and YAP interactions in the lung
A conserved MST1/2-YAP axis mediates Hippo signaling during lung growth. Chuwen Lin, et al. Dev Biol. ;403(1):101-113. PMC4469623, F7

A model of a conserved MST1/2-YAP axis in regulating lung development A model of MST and YAP interactions in the lung. Control of YAP/TAZ activity by MST1/2 regulates many aspects of cellular behavior during lung development. YAP plays a more dominant role than TAZ in Hippo signaling. In this model, loss of MST1/2 shifts YAP toward the non-phosphorylated state, which is no longer sequestered in the cytoplasm and also free from degradation. Instead, non-phosphorylated YAP is enriched in the nucleus to activate YAP targets, leading to cell proliferation and fate determination and other changes in cellular properties. This canonical relationship between MST and YAP is observed in many tissues. The mediator of Hippo signaling between MST1/2 and YAP in the lung could be LATS (another conserved feature of the Hippo pathway) or some other unknown kinases. Factors that activate MST1/2 have been inferred from cell-based studies but signals that control MST activity in the lung remain unclear.

Candidate Homo sapiens genes, from OCR of the figure and alias matching: YY1AP1, MST1, STK3
